dihydrolipoyl dehydrogenase
KEGG ortholog K00382
Symbol: DLD, lpd, pdhD
EC: 1.8.1.4

Reactions catalysed:
  Pyruvate + CoA + NAD+ <=> Acetyl-CoA + CO2 + NADH + H+ (R00209)
  3-Methyl-2-oxobutanoic acid + CoA + NAD+ <=> 2-Methylpropanoyl-CoA + CO2 + NADH + H+ (R01210)
  Glycine + Tetrahydrofolate + NAD+ <=> 5,10-Methylenetetrahydrofolate + Ammonia + CO2 + NADH + H+ (R01221)
  4-Methyl-2-oxopentanoate + CoA + NAD+ <=> 3-Methylbutanoyl-CoA + CO2 + NADH + H+ (R01651)
  Dihydrolipoamide + NAD+ <=> Lipoamide + NADH + H+ (R01698)
  2-Oxoadipate + CoA + NAD+ <=> Glutaryl-CoA + CO2 + NADH + H+ (R01933)
  (S)-3-Methyl-2-oxopentanoic acid + CoA + NAD+ <=> (S)-2-Methylbutanoyl-CoA + CO2 + NADH + H+ (R03171)
  Dihydrolipoylprotein + NAD+ <=> Lipoylprotein + NADH + H+ (R03815)
  Enzyme N6-(dihydrolipoyl)lysine + NAD+ <=> Enzyme N6-(lipoyl)lysine + NADH + H+ (R07618)
  2-Oxoglutarate + CoA + NAD+ <=> Succinyl-CoA + CO2 + NADH + H+ (R08549)

Pathways:
  Glycolysis / Gluconeogenesis (map00010)
  Citrate cycle (TCA cycle) (map00020)
  Glycine, serine and threonine metabolism (map00260)
  Valine, leucine and isoleucine degradation (map00280)
  Lysine degradation (map00310)
  Tryptophan metabolism (map00380)
  Pyruvate metabolism (map00620)
  Glyoxylate and dicarboxylate metabolism (map00630)
  Propanoate metabolism (map00640)
  One carbon pool by folate (map00670)
  Lipoic acid metabolism (map00785)
  Metabolic pathways (map01100)
  Biosynthesis of secondary metabolites (map01110)
  Microbial metabolism in diverse environments (map01120)
  Carbon metabolism (map01200)
  2-Oxocarboxylic acid metabolism (map01210)
  Biosynthesis of cofactors (map01240)

Modules:
  Citrate cycle (TCA cycle, Krebs cycle) (M00009)
  Citrate cycle, second carbon oxidation, 2-oxoglutarate => oxaloacetate (M00011)
  Lysine degradation, lysine => saccharopine => acetoacetyl-CoA (M00032)
  Leucine degradation, leucine => acetoacetate + acetyl-CoA (M00036)
  Pyruvate oxidation, pyruvate => acetyl-CoA (M00307)
  Photorespiration (M00532)
  Glycine cleavage system (M00621)

Diseases:
  Pyruvate dehydrogenase complex deficiency (H00072)
  Maple syrup urine disease (H00172)
  Dihydrolipoamide dehydrogenase deficiency (H02000)
  Alpha-ketoglutarate dehydrogenase complex deficiency (H02006)

Functional classification:
  KEGG Orthology (KO) > Brite Hierarchies > Protein families: signaling and cellular processes > Exosome
  Enzymes > 1. Oxidoreductases > 1.8  Acting on a sulfur group of donors > 1.8.1  With NAD+ or NADP+ as acceptor > 1.8.1.4  dihydrolipoyl dehydrogenase
  Exosome > Exosomal proteins > Exosomal proteins of breast cancer cells
  Enzymes of 2-oxocarboxylic acid metabolism [br01601.html] > 2-Oxoacid oxidizing enzymes

Genes in model organisms:
  Homo sapiens (human): DLD
  Mus musculus (house mouse): Dld
  Drosophila melanogaster (fruit fly): CG7430
  Caenorhabditis elegans (nematode): dld-1
  Saccharomyces cerevisiae (budding yeast): LPD1
  Arabidopsis thaliana (thale cress): mtLPD1, LPD1, mtLPD2, AT4G16155
  Escherichia coli K-12 MG1655: lpd
  Bacillus subtilis subsp. subtilis 168: acoL, pdhD, lpdV
  Rattus norvegicus (rat): Dld
  Danio rerio (zebrafish): dld
  Schizosaccharomyces pombe (fission yeast): dld1
  Oryza sativa japonica (Japanese rice): 4326849, 4326980, 4337862, 4337881
  Mycobacterium tuberculosis H37Rv: lpdC
  Pseudomonas aeruginosa PAO1: lpdG, lpdV, lpd3
  Synechocystis sp. PCC 6803: phdD

Cross-references:
  COG: COG1249
  GO: 0004148

References:
  Pons G et al. Cloning and cDNA sequence of the dihydrolipoamide dehydrogenase component human alpha-ketoacid dehydrogenase complexes. Proc Natl Acad Sci U S A 85:1422-6 (1988) PMID:3278312
  Reed LJ et al. Reconstitution of the Escherichia coli pyruvate dehydrogenase complex. Proc Natl Acad Sci U S A 72:3068-72 (1975) PMID:1103138
